Type: protein
Organism: Homo sapiens

Curated causal relations that act on it:
TULP3 (Tubby-related protein 3) up-regulates the activity of [this protein] by relocalization.
  Evidence (PMID 23332756; Mus musculus): Upon knockdown of Tulp3 using siRNA in IMCD3 cells, ciliary localization of [this protein] was severely reduced

SMO (Protein smoothened) down-regulates the activity of [this protein] by relocalization (indirect).
  Evidence (PMID 23332756; Mus musculus): Constitutive [this protein] activity increases cAMP levels, which is reduced upon knockdown of Gαs, suggesting it to be a Gαs-coupled receptor.

Regulated entity: GPR161
Identifier: Q8N6U8
Protein name: G protein-coupled receptor 161